# Sophora root (JP18)
KEGG drug D06710
Also called: Powdered sophora root (JP18)

[Properties]
Source: Sophora flavescens
Component: Matrine, Oxymatrine, Sophoranol, Anagyrine, Isomatrine, Flavonoid, Saponin, Kurarinol, Kuraridinol, Kurarinone, Methylcytisine, Sophocarpine, Trifolirhizin, Sitosterol, Stigmasterol, Campesterol

[Efficacy]
Anti-inflammatory, Anti-ulcerative

[Classification]
Therapeutic category of drugs in Japan > 5  Crude drugs and Chinese medicine formulations > 51  Crude drugs > 510  Crude drugs > 5100  Crude drugs
Classification of Japanese OTC drugs > Agents for integumentary system > 57 Analgesic, antipruritic, astringent, and anti-inflammatory remedies (incl. gel patches)
Risk category of Japanese OTC drugs > Second-class OTC drugs > Crude drugs > Sophora root
Risk category of Japanese OTC drugs > Third-class OTC drugs > Crude drugs > Sophora root
Traditional Chinese Medicine in Japan > Crude drugs > Drugs for clearing heat > Drugs for clearing heat
Traditional Chinese Medicine in Japan > Crude drugs > Drugs for external use > Drugs for external use
Crude drugs > Dicot plants: rosids > Fabaceae (pea family)
Drugs listed in the Japanese Pharmacopoeia > Crude drugs

[Comment]
Fabaceae (pea family) Sophora root
Major component: Matrine
Therapeutic category: 5100
Product: D06710<JP>

[Cross-references]
PubChem: 47208361
